Network: SARS-CoV-2 S to classical pathway of complement cascade
KEGG network element N01314, Homo sapiens
Type: Pathogen

## Definition
S -> (IgG,IgM) -> ((C1QA,C1QB,C1QC)+C1R+C1S))

## Steps
(1) S activates (IgG,IgM) (IGH).
(2) (IgG,IgM) activates ((C1QA,C1QB,C1QC)+C1R+C1S)) ((C1QA, C1QB, C1QC)+C1R+C1S)).

## Perturbants
- K24152 (S)  S; SARS coronavirus spike glycoprotein

## Genes
- IGH; immunoglobulin heavy variable 4-38-2-like (GeneID 102723407)
- C1QA; complement C1q A chain (GeneID 712)
- C1QB; complement C1q B chain (GeneID 713)
- C1QC; complement C1q C chain (GeneID 714)
- C1R; complement C1r (GeneID 715)
- C1S; complement C1s (GeneID 716)

## Network maps
- Complement cascade (nt06513)
- SARS coronavirus 2 (SARS-CoV-2) (nt06171)

## Pathways
- Coronavirus disease - COVID-19 (hsa05171)

## Diseases
- COVID-19 (H02398)

## References
- Noris M et al. The case of complement activation in COVID-19 multiorgan impact. Kidney Int 98:314-322 (2020) doi:10.1016/j.kint.2020.05.013
- Jodele S and Kohl J. Tackling COVID-19 infection through complement-targeted immunotherapy. Br J Pharmacol 178:2832-2848 (2021) doi:10.1111/bph.15187
- Chauhan AJ et al. COVID-19: A collision of complement, coagulation and inflammatory pathways. J Thromb Haemost 18:2110-2117 (2020) doi:10.1111/jth.14981
